Caption: Alterations of expression levels of genes associated with flavonoid pathway in leaves of A. mongolicus under low temperature stress. The expression level of genes (FPKM value) is represented by a heatmap, where red represents high expression and blue represents low expression. Abbreviations: dihydroflavonol 4-reductase (DFR), flavone synthase (FNS), chalcone synthase (CHS), phenylalanine ammonia-lyase (PAL), 4-coumarate-CoA ligase (4CL), chalcone isomerase (CHI), flavanone 3-hydroxylase (F3H), flavonol synthase (FLS), cinnamate 4-hydroxylase (C4H), and isoflavone synthase (IFS)
Paper: Transcriptome Analysis Reveals the Crucial Role of Phenylalanine Ammonia-Lyase in Low Temperature Response in Ammopiptanthus mongolicus. Ning Wang, et al. Genes (Basel). 2024 Nov;15(11). PMC11593641, F6
Pathway figure: Alterations of expression levels of genes associated with flavonoid pathway in leaves of A
